Relaxin signaling pathway - Homo sapiens (human)
KEGG pathway hsa04926
Organism: Homo sapiens (human) (Eukaryotes > Animals > Mammals > Primates)
Class: Organismal Systems > Endocrine system

Human relaxin-2 ("relaxin"), originally identified as a peptidic hormone of pregnancy, is now known to exert a range of pleiotropic effects including vasodilatory, anti-fibrotic and angiogenic effects in both males and females. It belongs to the so-called relaxin peptide family which includes the insulin-like peptides INSL3 and INSL5, and relaxin-3 (H3) as well as relaxin. INSL3 has clearly defined specialist roles in male and female reproduction, relaxin-3 is primarily a neuropeptide involved in stress and metabolic control, and INSL5 is widely distributed particularly in the gastrointestinal tract. These members of relaxin peptide family exert such effects binding to different kinds of receptors, classified as relaxin family peptide (RXFP) receptors: RXFP1, RXFP2, RXFP3, and RXFP4. These G protein-coupled receptors predominantly bind relaxin, INSL3, relaxin-3, and INSL-5, respectively. RXFP1 activates a wide spectrum of signaling pathways to generate second messengers that include cAMP and nitric oxide, whereas RXFP2 activates a subset of these pathways. Both RXFP3 and RXFP4 inhibit cAMP production, and RXFP3 activate MAP kinases.

Interactions and regulation
* RLN1/RLN2 activates RXFP1.
* RXFP1 binds GNAO1, GNAS and GNAI1/GNAI2/GNAI3.
* GNAO1 inhibits ADCY5.
* GNAO1 binds GNB5 group (GNB5, GNB1, GNB2, GNB3, GNG3, GNG4, GNG5, GNG7, GNG10, GNG11, GNGT1, GNGT2, GNG13, GNG2, GNG12, GNB4, GNG8).
* ADCY5 activates 3',5'-Cyclic AMP.
* 3',5'-Cyclic AMP activates PRKACA/PRKACB/PRKACG.
* PRKACA/PRKACB/PRKACG activates CREB3 group (CREB3, CREB1, ATF2, ATF6B, CREB3L4, ATF4, CREB3L2, CREB3L3, CREB3L1, CREB5) and NFKBIA by phosphorylation.
* CREB3 group induces expression of VEGFD group (VEGFD, VEGFA, VEGFB, VEGFC).
* NFKBIA dissociates from NFKB1/RELA.
* NFKB1/RELA induces expression of VEGFD group, NOS2 and MMP2/MMP9.
* GNB5 group activates PIK3CA group (PIK3CA, PIK3CB, PIK3CD, PIK3R1, PIK3R2, PIK3R3).
* PIK3CA group activates Phosphatidylinositol-3,4,5-trisphosphate.
* PIK3CA group indirectly activates RAF1.
* Phosphatidylinositol-3,4,5-trisphosphate activates AKT3/AKT1/AKT2 and PRKCZ.
* PRKCZ indirectly activates ADCY5.
* AKT3/AKT1/AKT2 activates NOS3 by phosphorylation.
* NOS3 activates Nitric oxide.
* Nitric oxide indirectly induces expression of MMP1, MMP9, MMP2 and MMP13.
* Nitric oxide inhibits SMAD2.
* SMAD2 induces expression of ACTA2 and COL1A1 group (COL1A1, COL1A2, COL3A1, COL4A1, COL4A2, COL4A3, COL4A4, COL4A5, COL4A6).
* RAF1 activates MAP2K1/MAP2K2 by phosphorylation.
* MAP2K1/MAP2K2 activates MAPK1/MAPK3 by phosphorylation.
* MAPK1/MAPK3 indirectly induces expression of VEGFD group, MMP2/MMP9 and NOS1.
* GNAS activates ADCY5.
* GNAS binds GNB5 group.
* GNAI1/GNAI2/GNAI3 binds GNB5 group.
* MMP2 activates EDN1.
* EDN1 activates EDNRB.
* EDNRB binds GNAO1 and GNAI1/GNAI2/GNAI3.
* MMP9 activates EDN1.
* NOS1 activates Nitric oxide.
* NOS2 activates Nitric oxide.
* TGFB1 activates the complex of TGFBR1 + TGFBR2.
* The complex of TGFBR1 + TGFBR2 activates SMAD2.
* RLN1/RLN2 activates RXFP2.
* RXFP2 binds GNAO1 and GNAS.
* GNAO1 inhibits ADCY1 group (ADCY1, ADCY2, ADCY3, ADCY5, ADCY6, ADCY7, ADCY8, ADCY9, ADCY4).
* ADCY1 group activates 3',5'-Cyclic AMP.
* GNAS activates ADCY1 group.
* INSL3 activates RXFP2.
* RLN3 activates RXFP3.
* RXFP3 binds GNAO1, GNAI1/GNAI2/GNAI3 and ARRB1/ARRB2.
* RXFP3 indirectly activates EGFR.
* GNB5 group activates PLCB1 group (PLCB1, PLCB2, PLCB3, PLCB4).
* PLCB1 group indirectly activates PRKCA.
* PRKCA indirectly activates NFKBIA.
* PRKCA activates MAP2K7/MAP2K4 and HRAS/KRAS/NRAS.
* HRAS/KRAS/NRAS activates RAF1.
* MAPK1/MAPK3 activates FOS/JUN.
* MAP2K7/MAP2K4 activates MAPK14 group (MAPK14, MAPK11, MAPK13, MAPK12) and MAPK8/MAPK9/MAPK10 by phosphorylation.
* MAPK8/MAPK9/MAPK10 activates FOS/JUN by phosphorylation.
* MAPK14 group activates FOS/JUN by phosphorylation.
* PIK3CA group activates SRC.
* SRC activates SHC2 group (SHC2, SHC4, SHC3, SHC1).
* SHC2 group activates SOS1/SOS2.
* SOS1/SOS2 activates HRAS/KRAS/NRAS.
* GNAI1/GNAI2/GNAI3 inhibits ADCY1 group.
* EGFR activates GRB2.
* GRB2 activates SHC2 group.
* INSL5 activates RXFP4.
* RXFP4 binds GNAO1, GNAI1/GNAI2/GNAI3 and GNA15.
* GNA15 activates PLCB1 group.
* PLCB1 group activates D-myo-Inositol 1,4,5-trisphosphate and Diacylglycerol.
* D-myo-Inositol 1,4,5-trisphosphate indirectly activates Calcium cation.

Genes
* AKT3 (10000): AKT serine/threonine kinase 3 [K04456; EC 2.7.11.1]
* INSL5 (10022): insulin like 5 [K22001]
* CREB3 (10488): cAMP responsive element binding protein 3 [K09048]
* GNB5 (10681): G protein subunit beta 5 [K04539]
* ADCY1 (107): adenylate cyclase 1 [K08041; EC 4.6.1.1]
* ADCY2 (108): adenylate cyclase 2 [K08042; EC 4.6.1.1]
* ADCY3 (109): adenylate cyclase 3 [K08043; EC 4.6.1.1]
* P3R3URF-PIK3R3 (110117499): P3R3URF-PIK3R3 readthrough [K02649]
* ADCY5 (111): adenylate cyclase 5 [K08045; EC 4.6.1.1]
* ADCY6 (112): adenylate cyclase 6 [K08046; EC 4.6.1.1]
* ADCY7 (113): adenylate cyclase 7 [K08047; EC 4.6.1.1]
* ADCY8 (114): adenylate cyclase 8 [K08048; EC 4.6.1.1]
* ADCY9 (115): adenylate cyclase 9 [K08049; EC 4.6.1.1]
* RLN3 (117579): relaxin 3 [K22000]
* RXFP2 (122042): relaxin family peptide receptor 2 [K04307]
* COL1A1 (1277): collagen type I alpha 1 chain [K06236]
* COL1A2 (1278): collagen type I alpha 2 chain [K06236]
* COL3A1 (1281): collagen type III alpha 1 chain [K06236, K19720]
* COL4A1 (1282): collagen type IV alpha 1 chain [K06237]
* COL4A2 (1284): collagen type IV alpha 2 chain [K06237]
* COL4A3 (1285): collagen type IV alpha 3 chain [K06237]
* COL4A4 (1286): collagen type IV alpha 4 chain [K06237]
* COL4A5 (1287): collagen type IV alpha 5 chain [K06237]
* COL4A6 (1288): collagen type IV alpha 6 chain [K06237]
* CREB1 (1385): cAMP responsive element binding protein 1 [K05870]
* ATF2 (1386): activating transcription factor 2 [K04450]
* ATF6B (1388): activating transcription factor 6 beta [K09049]
* MAPK14 (1432): mitogen-activated protein kinase 14 [K04441; EC 2.7.11.24]
* CREB3L4 (148327): cAMP responsive element binding protein 3 like 4 [K09048]
* EDN1 (1906): endothelin 1 [K16366]
* EDNRB (1910): endothelin receptor type B [K04198]
* EGFR (1956): epidermal growth factor receptor [K04361; EC 2.7.10.1]
* ADCY4 (196883): adenylate cyclase 4 [K08044; EC 4.6.1.1]
* AKT1 (207): AKT serine/threonine kinase 1 [K04456; EC 2.7.11.1]
* AKT2 (208): AKT serine/threonine kinase 2 [K04456; EC 2.7.11.1]
* VEGFD (2277): vascular endothelial growth factor D [K05449]
* PLCB1 (23236): phospholipase C beta 1 [K05858; EC 3.1.4.11]
* FOS (2353): Fos proto-oncogene, AP-1 transcription factor subunit [K04379]
* SHC2 (25759): SHC adaptor protein 2 [K06279, K17447]
* GNA15 (2769): G protein subunit alpha 15 [K04637]
* GNAI1 (2770): G protein subunit alpha i1 [K04630]
* GNAI2 (2771): G protein subunit alpha i2 [K04630]
* GNAI3 (2773): G protein subunit alpha i3 [K04630]
* GNAO1 (2775): G protein subunit alpha o1 [K04534]
* GNAS (2778): GNAS complex locus [K04632]
* GNB1 (2782): G protein subunit beta 1 [K04536]
* GNB2 (2783): G protein subunit beta 2 [K04537]
* GNB3 (2784): G protein subunit beta 3 [K07825]
* GNG3 (2785): G protein subunit gamma 3 [K04540]
* GNG4 (2786): G protein subunit gamma 4 [K04541]
* GNG5 (2787): G protein subunit gamma 5 [K04542]
* GNG7 (2788): G protein subunit gamma 7 [K04543]
* GNG10 (2790): G protein subunit gamma 10 [K04545]
* GNG11 (2791): G protein subunit gamma 11 [K04546]
* GNGT1 (2792): G protein subunit gamma transducin 1 [K04548]
* GNGT2 (2793): G protein subunit gamma transducin 2 [K04549]
* GRB2 (2885): growth factor receptor bound protein 2 [K04364]
* HRAS (3265): HRas proto-oncogene, GTPase [K02833]
* RXFP4 (339403): relaxin family peptide/INSL5 receptor 4 [K08398]
* INSL3 (3640): insulin like 3 [K21999]
* JUN (3725): Jun proto-oncogene, AP-1 transcription factor subunit [K04448]
* KRAS (3845): KRAS proto-oncogene, GTPase [K07827]
* SHC4 (399694): SHC adaptor protein 4 [K06279, K17449]
* ARRB1 (408): arrestin beta 1 [K04439]
* SMAD2 (4087): SMAD family member 2 [K04500]
* ARRB2 (409): arrestin beta 2 [K04439]
* MMP1 (4312): matrix metallopeptidase 1 [K01388; EC 3.4.24.7]
* MMP2 (4313): matrix metallopeptidase 2 [K01398; EC 3.4.24.24]
* MMP9 (4318): matrix metallopeptidase 9 [K01403; EC 3.4.24.35]
* MMP13 (4322): matrix metallopeptidase 13 [K07994; EC 3.4.24.-]
* ATF4 (468): activating transcription factor 4 [K04374]
* NFKB1 (4790): nuclear factor kappa B subunit 1 [K02580]
* NFKBIA (4792): NFKB inhibitor alpha [K04734]
* NOS1 (4842): nitric oxide synthase 1 [K13240; EC 1.14.13.39]
* NOS2 (4843): nitric oxide synthase 2 [K13241; EC 1.14.13.39]
* NOS3 (4846): nitric oxide synthase 3 [K13242; EC 1.14.13.39]
* NRAS (4893): NRAS proto-oncogene, GTPase [K07828]
* RXFP3 (51289): relaxin family peptide receptor 3 [K08397]
* GNG13 (51764): G protein subunit gamma 13 [K04547]
* PIK3CA (5290): phosphatidylinositol-4,5-bisphosphate 3-kinase catalytic subunit alpha [K00922; EC 2.7.1.153]
* PIK3CB (5291): phosphatidylinositol-4,5-bisphosphate 3-kinase catalytic subunit beta [K00922; EC 2.7.1.153]
* PIK3CD (5293): phosphatidylinositol-4,5-bisphosphate 3-kinase catalytic subunit delta [K00922; EC 2.7.1.153]
* PIK3R1 (5295): phosphoinositide-3-kinase regulatory subunit 1 [K02649]
* PIK3R2 (5296): phosphoinositide-3-kinase regulatory subunit 2 [K02649]
* PLCB2 (5330): phospholipase C beta 2 [K05858; EC 3.1.4.11]
* PLCB3 (5331): phospholipase C beta 3 [K05858; EC 3.1.4.11]
* PLCB4 (5332): phospholipase C beta 4 [K05858; EC 3.1.4.11]
* SHC3 (53358): SHC adaptor protein 3 [K06279, K17448]
* GNG2 (54331): G protein subunit gamma 2 [K07826]
* PRKACA (5566): protein kinase cAMP-activated catalytic subunit alpha [K04345; EC 2.7.11.11]
* PRKACB (5567): protein kinase cAMP-activated catalytic subunit beta [K04345; EC 2.7.11.11]
* PRKACG (5568): protein kinase cAMP-activated catalytic subunit gamma [K04345; EC 2.7.11.11]
* PRKCA (5578): protein kinase C alpha [K02677; EC 2.7.11.13]
* PRKCZ (5590): protein kinase C zeta [K18952; EC 2.7.11.13]
* MAPK1 (5594): mitogen-activated protein kinase 1 [K04371; EC 2.7.11.24]
* MAPK3 (5595): mitogen-activated protein kinase 3 [K04371; EC 2.7.11.24]
* GNG12 (55970): G protein subunit gamma 12 [K04347]
* MAPK8 (5599): mitogen-activated protein kinase 8 [K04440; EC 2.7.11.24]
* MAPK11 (5600): mitogen-activated protein kinase 11 [K04441; EC 2.7.11.24]
* MAPK9 (5601): mitogen-activated protein kinase 9 [K04440; EC 2.7.11.24]
* MAPK10 (5602): mitogen-activated protein kinase 10 [K04440; EC 2.7.11.24]
* MAPK13 (5603): mitogen-activated protein kinase 13 [K04441; EC 2.7.11.24]
* MAP2K1 (5604): mitogen-activated protein kinase kinase 1 [K04368; EC 2.7.12.2]
* MAP2K2 (5605): mitogen-activated protein kinase kinase 2 [K04369; EC 2.7.12.2]
* MAP2K7 (5609): mitogen-activated protein kinase kinase 7 [K04431; EC 2.7.12.2]
* RAF1 (5894): Raf-1 proto-oncogene, serine/threonine kinase [K04366; EC 2.7.11.1]
* ACTA2 (59): actin alpha 2, smooth muscle [K12313]
* GNB4 (59345): G protein subunit beta 4 [K04538]
* RXFP1 (59350): relaxin family peptide receptor 1 [K04306]
* RELA (5970): RELA proto-oncogene, NF-kB subunit [K04735]
* RLN1 (6013): relaxin 1 [K21998]
* RLN2 (6019): relaxin 2 [K21998]
* MAPK12 (6300): mitogen-activated protein kinase 12 [K04441; EC 2.7.11.24]
* MAP2K4 (6416): mitogen-activated protein kinase kinase 4 [K04430; EC 2.7.12.2]
* SHC1 (6464): SHC adaptor protein 1 [K06279]
* CREB3L2 (64764): cAMP responsive element binding protein 3 like 2 [K09048]
* SOS1 (6654): SOS Ras/Rac guanine nucleotide exchange factor 1 [K03099]
* SOS2 (6655): SOS Ras/Rho guanine nucleotide exchange factor 2 [K03099]
* SRC (6714): SRC proto-oncogene, non-receptor tyrosine kinase [K05704; EC 2.7.10.2]
* TGFB1 (7040): transforming growth factor beta 1 [K13375]
* TGFBR1 (7046): transforming growth factor beta receptor 1 [K04674; EC 2.7.11.30]
* TGFBR2 (7048): transforming growth factor beta receptor 2 [K04388; EC 2.7.11.30]
* VEGFA (7422): vascular endothelial growth factor A [K05448]
* VEGFB (7423): vascular endothelial growth factor B [K16858]
* VEGFC (7424): vascular endothelial growth factor C [K05449]
* CREB3L3 (84699): cAMP responsive element binding protein 3 like 3 [K09048]
* PIK3R3 (8503): phosphoinositide-3-kinase regulatory subunit 3 [K02649]
* CREB3L1 (90993): cAMP responsive element binding protein 3 like 1 [K09048]
* GNG8 (94235): G protein subunit gamma 8 [K04544]
* CREB5 (9586): cAMP responsive element binding protein 5 [K09047]

Compounds on the reference map, across all species
Calcium cation; Diacylglycerol; Nitric oxide; 3',5'-Cyclic AMP; D-myo-Inositol 1,4,5-trisphosphate; Phosphatidylinositol-3,4,5-trisphosphate

Drugs
* Cipemastat (USAN/INN); Serelaxin (USAN/INN); Edasalonexent (USAN/INN); Ficerafusp alfa (USAN); Volenrelaxin (USAN)

Related pathways
* MAPK signaling pathway; Calcium signaling pathway; cAMP signaling pathway; NF-kappa B signaling pathway; PI3K-Akt signaling pathway; Vascular smooth muscle contraction; TGF-beta signaling pathway; VEGF signaling pathway

References
* Bathgate RA et al. Relaxin family peptides and their receptors. Physiol Rev 93:405-80 (2013) doi:10.1152/physrev.00001.2012
* Cernaro V et al. Relaxin: new pathophysiological aspects and pharmacological perspectives for an old protein. Med Res Rev 34:77-105 (2014) doi:10.1002/med.21277
* van der Westhuizen ET et al. Relaxin family peptide receptors--from orphans to therapeutic targets. Drug Discov Today 13:640-51 (2008) doi:10.1016/j.drudis.2008.04.002
* Halls ML et al. Relaxin family peptide receptors--former orphans reunite with their parent ligands to activate multiple signalling pathways. Br J Pharmacol 150:677-91 (2007) doi:10.1038/sj.bjp.0707140
* Bathgate RA et al. International Union of Pharmacology LVII: recommendations for the nomenclature of receptors for relaxin family peptides. Pharmacol Rev 58:7-31 (2006) doi:10.1124/pr.58.1.9
* Du XJ et al. Cardiovascular effects of relaxin: from basic science to clinical therapy. Nat Rev Cardiol 7:48-58 (2010) doi:10.1038/nrcardio.2009.198
* Nistri S and Bani D. Relaxin receptors and nitric oxide synthases: search for the missing link. Reprod Biol Endocrinol 1:5 (2003) doi:10.1186/1477-7827-1-5
* Samuel CS et al. Drugs of the future: the hormone relaxin. Cell Mol Life Sci 64:1539-57 (2007) doi:10.1007/s00018-007-6543-y
* Sasser JM. The emerging role of relaxin as a novel therapeutic pathway in the treatment of chronic kidney disease. Am J Physiol Regul Integr Comp Physiol 305:R559-65 (2013) doi:10.1152/ajpregu.00528.2012
* Sarwar M et al. The actions of relaxin on the human cardiovascular system. Br J Pharmacol 174:933-949 (2017) doi:10.1111/bph.13523
* Bathgate RA et al. Receptors for relaxin family peptides. Ann N Y Acad Sci 1041:61-76 (2005) doi:10.1196/annals.1282.010
* Chow BS et al. Relaxin signals through a RXFP1-pERK-nNOS-NO-cGMP-dependent pathway to up-regulate matrix metalloproteinases: the additional involvement of iNOS. PLoS One 7:e42714 (2012) doi:10.1371/journal.pone.0042714
* Samuel CS et al. 'Relaxin' the stiffened heart and arteries: the therapeutic potential for relaxin in the treatment of cardiovascular disease. Pharmacol Ther 112:529-52 (2006) doi:10.1016/j.pharmthera.2005.05.012
* Wilson SS et al. Relaxin: a novel agent for the treatment of acute heart failure. Pharmacotherapy 35:315-27 (2015) doi:10.1002/phar.1548
* Halls ML et al. Relaxin family peptide receptors RXFP1 and RXFP2 modulate cAMP signaling by distinct mechanisms. Mol Pharmacol 70:214-26 (2006) doi:10.1124/mol.105.021691
* Kocan M et al. Orthosteric, Allosteric and Biased Signalling at the Relaxin-3 Receptor RXFP3. Neurochem Res 41:610-9 (2016) doi:10.1007/s11064-015-1701-3
* van der Westhuizen ET et al. The relaxin family peptide receptor 3 activates extracellular signal-regulated kinase 1/2 through a protein kinase C-dependent mechanism. Mol Pharmacol 71:1618-29 (2007) doi:10.1124/mol.106.032763
